Pathway: UDP-N-acetyl-alpha-D-glucosamine biosynthesis
Organism: Neisseria meningitidis serogroup B (strain ATCC BAA-335 / MC58)

Class: Nucleotide-sugar biosynthesis

Sub-pathway: N-acetyl-alpha-D-glucosamine 1-phosphate from alpha-D-glucosamine 6-phosphate (route II)
Step 2 of 2: Bifunctional protein GlmU, gene glmU (NMB0038), UniProt Q9K1P3, EC 2.7.7.23, 2.3.1.157
  alpha-D-glucosamine 1-phosphate + acetyl-CoA = N-acetyl-alpha-D-glucosamine 1-phosphate + CoA + H(+) [RHEA:13725]
  N-acetyl-alpha-D-glucosamine 1-phosphate + UTP + H(+) = UDP-N-acetyl-alpha-D-glucosamine + diphosphate [RHEA:13509]
  Cofactors: Mg(2+)
  Location: Cytoplasm
  Function: Catalyzes the last two sequential reactions in the de novo biosynthetic pathway for UDP-N-acetylglucosamine (UDP-GlcNAc). The C-terminal domain catalyzes the transfer of acetyl group from acetyl coenzyme A to glucosamine-1-phosphate (GlcN-1-P) to produce N-acetylglucosamine-1-phosphate (GlcNAc-1-P), which is converted into UDP-GlcNAc by the transfer of uridine 5-monophosphate (from uridine 5-triphosphate), a reaction catalyzed by the N-terminal domain.
  Evidence for the pathway: by sequence model

Sub-pathway: UDP-N-acetyl-alpha-D-glucosamine from N-acetyl-alpha-D-glucosamine 1-phosphate
Step 1 of 1: Bifunctional protein GlmU, gene glmU (NMB0038), UniProt Q9K1P3, EC 2.7.7.23, 2.3.1.157
  alpha-D-glucosamine 1-phosphate + acetyl-CoA = N-acetyl-alpha-D-glucosamine 1-phosphate + CoA + H(+) [RHEA:13725]
  N-acetyl-alpha-D-glucosamine 1-phosphate + UTP + H(+) = UDP-N-acetyl-alpha-D-glucosamine + diphosphate [RHEA:13509]
  Cofactors: Mg(2+)
  Location: Cytoplasm
  Evidence for the pathway: by sequence model
